Pathway figure: STEP-mediated signaling cascade in ALS
Paper: Activation of Phosphotyrosine-Mediated Signaling Pathways in the Cortex and Spinal Cord of SOD1G93A, a Mouse Model of Familial Amyotrophic Lateral Sclerosis. Cinzia Mallozzi, et al. Neural Plast. 2018;2018:2430193. PMC6098854, Figure 5
Text mining of the figure suggests these Homo sapiens genes: GRIN2B, GRIN2A, GRIN2C, SRC, PTPN5, GRIN3A, FYN, GRIN1, GRIN2D, GRIN3B

Caption: Schematic representation of STEP-mediated signaling cascade in ALS. Exposure to mutant SOD1 (mSOD1)/oxidative stress leads to inactivation of STEP, reasonably through inactivation of PP2B (calcineurin)/PP1 pathway, and activation of src kinases, both of which drive the tyrosine phosphorylation of the GluN2B subunit. In addition, as a consequence of STEP downregulation, Pyk2 becomes hyperphosphorylated and activated. Phospho-Pyk2 (pPyk2), in turn, upregulates NMDAR function by further activating src kinase, thus contributing to the potentiation of the activation loop. Red points and triangle represent phosphate groups at tyrosine and serine residues, respectively.
